Enzyme: cocaine synthase
EC 2.3.1.334
Class: Transferases > Acyltransferases > Transferring groups other than aminoacyl groups
Systematic name: benzoyl-CoA:ecgonine methyl ester O-benzoyltransferase

Reaction
- benzoyl-CoA + ecgonine methyl ester = CoA + cocaine

Reactions in KEGG
- Ecgonine methyl ester + Benzoyl-CoA <=> Cocaine + CoA (R08430)

Substrates
- benzoyl-CoA; ecgonine methyl ester

Products
- CoA; cocaine

Pathways
- Tropane, piperidine and pyridine alkaloid biosynthesis (map00960)
- Metabolic pathways (map01100)
- Biosynthesis of secondary metabolites (map01110)

Comment
- Isolated from the plant Erythoxylum coca. Cinnamoyl-CoA can substitute for benzoyl-CoA.

Orthologs
- cocaine synthase (K28301)

History
- EC 2.3.1.334 created 2025

References
- Schmidt GW et al. The last step in cocaine biosynthesis is catalyzed by a BAHD acyltransferase. Plant Physiol 167:89-101 (2015) PMID:25406120
